Pathway figure: Representation of the LPS biosynthetic pathway
Paper: First insights into the pleiotropic role of vrf (yedF), a newly characterized gene of Salmonella Typhimurium. Clara Ballesté-Delpierre, et al. Sci Rep. 2017;7:15291. PMC5681696, F5
Text mining of the figure suggests these Homo sapiens genes: RAB20, RAB27A, RAB25, RAB40C, RAB13, RAB11B, RAB22A, RAB5C, RAB17, RAB1A, RAB27B, RAB24, RAB6A, RAB29, RAB4B, RAB2A, RAB39A, RABL2B, RABL2A, RAB6C, RAB5B, RAB11A, RAB8B, RAB32, RAB35, RAB31, RAB33A, RAB28, IFT22, RAB7A, RAB3A, RAB34, RAB18, RAB2B, RAB10, RAB40B, RAB30, RAB40AL, RABL3, RAB1B, RAB37, RAB7B, RAB42, RAB38, RAB33B, RAB9B, RAB21, RAB43, RAB26, RAB23, RAB3B, RAB4A, RAB3C, RAB39B, RAB44, RAB40A, RAB5A, RAB41, RAB6B, RAB9A, RAB12, RAB15, LRPAP1, RAB19, RAB14, RAB36, RAB8A, RAB3D

Caption: Representation of the LPS biosynthetic pathway. This image represents the different determinants involved in the biosynthesis of LPS (modified from the KEGG PATHWAY Database). Components marked with red symbols indicate differentially expressed genes between the SL1344 strain and its mutant lacking yedF detected in the RNA-Seq assay.
